Cerebellum Development and Tumorigenesis: a p53-centric Perspective
Cerebellum Development and Tumorigenesis: a p53-centric Perspective. Nicolas J. Barthelery, et al. Trends Mol Med. ;22(5):404-413. PMC4853753, F5

During cerebellar development, Purkinje cells secrete Sonic Hedgehog (Shh) and other mitogens that stimulate the granule cells to proliferate. RORα is a transcription factor that upregulates Shh gene expression. Shh binds to the Patched receptor (Ptch1) on the surface of granule cells. This relieves Ptch1-mediated inhibition of Smoothened (Smo). Smo signaling leads to activation of Gli2 as a transcription factor and thus expression of genes encoding transcription factors (such as Gli1) and proteins needed for cell proliferation (such as Cyclin D1), among others. Atoh1 is a transcription factor expressed in immature granule cells that regulates basal gene expression of Gli2. This contributes to the sensitivity to proliferative signals coming from Purkinje cells.

Automatic matches of the figure's words to Homo sapiens gene names (unchecked): ATOH1, GLI2, GLI1, CCND1, SMO, PTCH1, RORA, SHH
